Reaction: 1-Phosphatidyl-1D-myo-inositol 4-phosphate (homo sapiens, C18:1, C18:1) (MNXM146436) + ATP (MNXM3) = Pail34p hs 18 1 18 1 (MNXM148402) + ADP (MNXM40333)
Not balanced or not checked.
Compounds:
- 1-Phosphatidyl-1D-myo-inositol 4-phosphate (homo sapiens, C18:1, C18:1) (MNXM146436; biggM:pail4p_hs_18_1_18_1)
- ATP (MNXM3; chebi:30616), C10H12N5O13P3, charge -4, SMILES NC1=NC=NC2=C1N=CN2[C@@H]1O[C@H](COP(=O)([O-])OP(=O)([O-])OP(=O)([O-])[O-])[C@@H](O)[C@H]1O
- Pail34p hs 18 1 18 1 (MNXM148402; biggM:pail34p_hs_18_1_18_1)
- ADP (MNXM40333; chebi:456216), C10H12N5O10P2, charge -3, SMILES NC1=NC=NC2=C1N=CN2[C@@H]1O[C@H](COP(=O)([O-])OP(=O)([O-])[O-])[C@@H](O)[C@H]1O

The same reaction in each source database:
- BiGG: ADP C10H12N5O10P2 + H+ + Pail34p hs 18 1 18 1[c] = ATP C10H12N5O13P3 + 1-Phosphatidyl-1D-myo-inositol 4-phosphate (homo sapiens, C18:1, C18:1)

Names: PI4P3K 18 1 18 1

Source identifiers: BiGG PI4P3K_18_1_18_1
MetaNetX MNXR102756
